Equation: protodioscin + H2O = 26-deglucoprotodioscin + D-glucose
Left side:
- protodioscin: CHEBI:8588; formula C51H84O22, charge 0; SMILES C[C@H](CC[C@@]1(O)O[C@H]2C[C@H]3[C@@H]4CC=C5C[C@@H](O[C@@H]6O[C@H](CO)[C@@H](O[C@@H]7O[C@@H](C)[C@H](O)[C@@H](O)[C@H]7O)[C@H](O)[C@H]6O[C@@H]6O[C@@H](C)[C@H](O)[C@@H](O)[C@H]6O)CC[C@]5(C)[C@H]4CC[C@]3(C)[C@H]2[C@@H]1C)CO[C@@H]1O[C@H](CO)[C@@H](O)[C@H](O)[C@H]1O
- H2O [water]: CHEBI:15377; formula H2O, charge 0; SMILES O
Right side:
- 26-deglucoprotodioscin [26-desglucoprotodioscin]: CHEBI:74026; formula C45H74O17, charge 0; SMILES C[C@@H](CO)CC[C@@]1(O)O[C@H]2C[C@H]3[C@@H]4CC=C5C[C@@H](O[C@@H]6O[C@H](CO)[C@@H](O[C@@H]7O[C@@H](C)[C@H](O)[C@@H](O)[C@H]7O)[C@H](O)[C@H]6O[C@@H]6O[C@@H](C)[C@H](O)[C@@H](O)[C@H]6O)CC[C@]5(C)[C@H]4CC[C@]3(C)[C@H]2[C@@H]1C
- D-glucose [D-glucopyranose]: CHEBI:4167; formula C6H12O6, charge 0; SMILES OC[C@H]1OC(O)[C@H](O)[C@@H](O)[C@@H]1O
Reaction SMILES (left to right): [H][C@@]12CC=C3C[C@@H](O[C@@H]4O[C@H](CO)[C@@H](O[C@@H]5O[C@@H](C)[C@H](O)[C@@H](O)[C@H]5O)[C@H](O)[C@H]4O[C@@H]4O[C@@H](C)[C@H](O)[C@@H](O)[C@H]4O)CC[C@]3(C)[C@@]1([H])CC[C@@]1(C)[C@@]2([H])C[C@]2([H])O[C@](O)(CC[C@@H](C)CO[C@@H]3O[C@H](CO)[C@@H](O)[C@H](O)[C@H]3O)[C@@H](C)[C@]12[H].[H]O[H]>>[H][C@@]12CC=C3C[C@@H](O[C@@H]4O[C@H](CO)[C@@H](O[C@@H]5O[C@@H](C)[C@H](O)[C@@H](O)[C@H]5O)[C@H](O)[C@H]4O[C@@H]4O[C@@H](C)[C@H](O)[C@@H](O)[C@H]4O)CC[C@]3(C)[C@@]1([H])CC[C@@]1(C)[C@@]2([H])C[C@]2([H])O[C@](O)(CC[C@@H](C)CO)[C@@H](C)[C@]12[H].OC[C@H]1OC(O)[C@H](O)[C@@H](O)[C@@H]1O
Status: approved, chemically balanced.

Enzymes curated in Swiss-Prot (2 proteins, 2 organisms):
- Hellenia speciosa (Crepe ginger) (Cheilocostus speciosus): F26G (Q42707; experimental; PMID:8549824, PMID:8766714)
- Solanum torvum (Turkey berry) (Solanum ficifolium): (P0DKH4; experimental; PMID:16289258)

Literature: PMID:16289258, PMID:8549824

Enzyme classification: EC 3.2.1.186, protodioscin 26-O-beta-D-glucosidase
Cross-references: MetaCyc RXN-14633; KEGG R10530
Rhea entry RHEA:37895.
